Curated chemical-gene interactions, Comparative Toxicogenomics Database
Organism: Homo sapiens

The compound results in increased expression of mRNA:
- AKR1C1, CYP1A1, CYP1A2, NQO1 (PMID 17253728)

Interactions in context:
- the compound binds to and results in increased activity of AHR protein (PMID 26141390)

Compound: 7,12-benz(a)anthraquinone (MeSH C077646)
